Organism: Rattus norvegicus
Source: PhosphoSitePlus disease-associated sites

Proteins with increased modification (1):
- Gsk3b (glycogen synthase kinase 3 beta): Y216-p increased (colocalization of pT175 tau with the active pGSK3B); PMID 29298849

Disease: CTE
